Canonical Notch signaling and Notch conservation between human and Monosiga brevicollis
Notch: A multi-functional integrating system of microenvironmental signals. Bryce LaFoya, et al. Dev Biol. ;418(2):227-241. PMC5144577, F1

Canonical Notch signaling and Notch conservation between human and Monosiga brevicollis. Throughout Figure 1, conservation of Notch proteins or domains between human and M. brevicollis is indicated by green (positive), yellow (unknown), or red (negative) shading according to references [] and []. (A) Conservation of mammalian Notch receptor domains in M. brevicollis. Mammalian (human) Notch receptors contain 36 EGF-like repeats and three LNR or NRR (Lin-12 Notch Repeats or Negative Regulatory Region) repeats in the extracellular domain. The intracellular portion of human Notch contains seven ankyrin domains and a PEST sequence at the C-terminal. For simplicity, the intracellular RAM (RBPj Association Module) domain, two NLS (Nuclear Localization sequence) domains, and TAD (Transactivation Domain) are not shown in this figure. Please refer to references [, ] for complete details. Three separate proteins (N1, N2, and N3) in M. brevicollis contain six Ankyrin domains, two LNR domains, and 36 EGF-like repeats respectively []. (B) Model of canonical Notch activation mechanism. Notch receptors are modified in the secretory pathway (ER/golgi) by Furin cleavage (S1 cleavage) and glycosylation of EGF-like domains by O-fucosyltransferase (O-fut), Rumi/Poglut1 (Protein O-Glycosyltransferase 1), and fringe family glycosyltransferases. The Furin cleavage products remain non-covalently associated in the membrane where a pulling force initiated by Notch ligand endocytosis in sending cells enables further cleavage by α-secretase (S2 cleavage, NEXT fragment) at the LNR domain, and γ-secretase (S3 cleavage, NICD fragment) in the membrane of receiving cells. Several regulatory proteins including Numb, Notchless, and Deltex control Notch availability at the membrane. After γ-secretase cleavage, the NICD fragment translocates to the nucleus where it displaces the transcriptional co-repressor SMRT from CSL/RBP-jk. NICD participates in a transcriptional complex with CSL, MAML, and p300 to drive transcription of Notch targets such as Hes and Hey genes. NICD steady-state levels are controlled by nuclear export, ubiquitination (Ub) by Sel10, and subsequent degradation in the proteasome.

Candidate Homo sapiens genes, from OCR of the figure and alias matching: EGF, JAG2, JAG1, NUMB, HEY
